csypyrone B1 biosynthetic gene cluster (FunBGCs FBGC00499)

Organism: Aspergillus oryzae RIB40
Core enzymes: T3PKS

Genes, in cluster order
- csyB (BAD97391.1): type III polyketide synthase CsyB

References: PMID 15845386, PMID 20471846, doi:10.1016/j.bmc.2010.04.058